Spink5 (MGI:MGI:1919682)
Organism: Mus musculus
Type: Gene Ontology causal activity model

Annotated activities:
- Spink5 acts causally upstream of or within negative regulation of serine-type peptidase activity [mutant phenotype: PMID 20179351]
- Spink5 acts causally upstream of or within negative regulation of proteolysis [mutant phenotype: PMID 15466487]
- Spink5 acts causally upstream of or within regulation of cell adhesion [mutant phenotype: PMID 15466487]
- Spink5 has peptidase inhibitor activity [mutant phenotype: PMID 15466487]